Chlortetracycline
Homo sapiens, Comparative Toxicogenomics Database, MeSH D002751

Chlortetracycline results in decreased activity of protein:
- CAT (PMID 30768968)

Interactions in context:
- Chlortetracycline inhibits the reaction [GSTP1 protein results in increased metabolism of 1-chloro-2,4-dinitrobenzene-glutathione conjugate] (PMID 23769903)

Effects on cell and tissue processes:
- Chlortetracycline results in decreased cell growth, in Melanocytes, Cells, Cultured (PMID 30768968)
- [Chlortetracycline results in increased cellular response to UV-A] which results in decreased cell growth, in Melanocytes, Cells, Cultured (PMID 30768968)
- Chlortetracycline results in increased cellular response to UV-A, in Melanocytes, Cells, Cultured (PMID 30768968)
- [Chlortetracycline results in increased cellular response to UV-A] which results in decreased activity of CAT protein, in Melanocytes, Cells, Cultured (PMID 30768968)
- [Chlortetracycline results in increased cellular response to UV-A] which results in increased activity of TYR protein, in Melanocytes, Cells, Cultured (PMID 30768968)
- [Chlortetracycline results in increased cellular response to UV-A] which results in increased glutathione peroxidase activity, in Melanocytes, Cells, Cultured (PMID 30768968)
- [Chlortetracycline results in increased cellular response to UV-A] which results in increased melanin biosynthetic process, in Melanocytes, Cells, Cultured (PMID 30768968)
- [Chlortetracycline results in increased cellular response to UV-A] which results in increased reactive oxygen species biosynthetic process, in Melanocytes, Cells, Cultured (PMID 30768968)
- [Chlortetracycline results in increased cellular response to UV-A] which results in increased superoxide dismutase activity, in Melanocytes, Cells, Cultured (PMID 30768968)
- Chlortetracycline results in increased reactive oxygen species biosynthetic process, in Melanocytes, Cells, Cultured (PMID 30768968)
- Chlortetracycline results in increased superoxide dismutase activity, in Melanocytes, Cells, Cultured (PMID 30768968)
